Pathway figure: Biosynthetic metabolic pathway of FA and TAG in S
Paper: The Biosynthesis Pattern and Transcriptome Analysis of Sapindus saponaria Oil. Xiao Zhou, et al. Plants (Basel). 2024 Jul;13(13). PMC11244568, F4
Candidate Homo sapiens genes, from OCR of the figure and alias matching: ALDH1A1, ALDH1A2, ALDH1A3, ALDH2, ALDH3A1, ALDH3A2, ALDH3B1, ALDH5A1, ALDH7A1, ALDH9A1, HSD17B8, PC, LPA, LPCAT3, LPCAT1, MBOAT2, OXSM, PCSK7, CBX1, PLPP3, TMED7, LINC01194

Caption: Schematic diagram of the biosynthetic metabolic pathway of FA and TAG in S. saponaria kernels. Note: pyruvate dehydrogenase complex: PDC; acetyl-CoA carboxylase: CAC3; ACP-S-malonyltransferase: FabD; 3-oxoacyl-ACP synthase: KAS; 3-oxoacyl-ACP reductase: FabG; 3-hydroxyacyl-ACP dehydratase: FabZ; enoyl-ACP reductase I: FabI, MOD1; acyl-ACP desaturase: SAD; fatty acyl-ACP thioesterase A: FATA; fatty acyl-ACP thioesterase B: FATB; long-chain acyl-CoA synthetase: LACS; very-long-chain 3-oxoacyl-CoA reductase: ECR; very-long-chain enoyl-CoA reductase: KCR1; ω-6 FA desaturase: FAD2; ω-3 FA desaturase: FAD3; acetaldehyde dehydrogenase: ALDH; alcohol dehydrogenase: AKR; glycerol kinase (ATP: glycerol-3-phosphotransferase): GLPK; glycerol-3-phosphate acyltransferase: GPAT; lysocardiolipin and lysophospholipid acyltransferase: LPAT; Diacylglycerol diphosphate phosphatase: LPP3; diacylglycerol O-acyltransferase 3: DGAT3; diacylglycerol O-acyltransferase 2: DGAT2; phospholipid: diacylglycerol acyltransferase: PDAT; sn-Glycerol 3-phosphate: G-3-P; lysophosphatidic acids: LPA; Phosphatidic acid: PA; Diacylglycerol: DAG; Triacylglycerol: TAG; phosphatidylcholine: PC; glycerophosphodiester phosphodiesterase: GDPD1; sn-Glycero-3-phosphoethanolamine: Glycerophosphoethanolamine; sn-Glycero-3-phosphocholine: Glycerophosphocholine; phosphatidylcholine diacylglycerol cholinephosphotransferase: ROD1, PDCT; lysophosphatidylcholine acyltransferase: LPCAT; free fatty acid: FFA; lysophosphatidylcholine: LPC. The vertically stacked blocks represent different genes encoding enzymes with this catalytic function, and the horizonal direction represents different stages
